Ccdc86 (MGI:MGI:1277220)
GO-CAM causal activity model. Organism: Mus musculus.

Other statements:
- Ccdc86 (located in nucleus) [PMID 17300783]